A KEGG ortholog group

Functional classification
KEGG Orthology (KO) > Not Included in Pathway or Brite > Poorly characterized > Function unknown

The ortholog described above: uncharacterized protein
KEGG ortholog K06923

Genes in model organisms
Pseudomonas aeruginosa PAO1: PA2823
Synechocystis sp. PCC 6803: slr0930

Cross-references
COG: COG2607
